Pathway figure: Schematic diagram for innate immune response against influenza A virus (IAV) infection
Paper: Host Immune Response to Influenza A Virus Infection. Xiaoyong Chen, et al. Front Immunol. 2018;9:320. PMC5845129, F1
Text mining of the figure suggests these Homo sapiens genes: IFNR, TYK2, MYD88, TLR3, TLR7, MAVS, IRF3, IRF7
Text mining of the figure suggests these Mus musculus genes: Tyk2, Myd88, Tlr3, Tlr7, Mavs, Irf3, Irf7, Irf9, Stat2

Caption: Schematic diagram for innate immune response against influenza A virus (IAV) infection. Intracellular detection of IAV infection by the host pathogen recognition receptors (PRRs) activates transcription factors nuclear factor kappa-light-chain-enhancer of activated B cells, interferon regulatory factor 3 (IRF3), and IRF7. The PRRs include retinoic acid-inducible gene-I protein, melanoma differentiation-associated gene 5, and toll-like receptors. Then these activated transcription factors trigger the expression of type I and type III interferons (IFNs). IFNs secreted by the infected cells interact with their receptors, which results in activation of Janus kinase-signal transducer and activator of transcription signaling pathway that governs the expression of various IFN-stimulated genes.
